a (7S)-7-hydroxy-C2-C8-saturated long-chain fatty acyl-[ACP] (cpd42453) in ModelSEED biochemistry

Formed in:
- O2 + Reduced flavodoxin + a C2-C8-saturated long-chain fatty acyl-[ACP] <=> H2O + H+ + Oxidized flavodoxin + a (7S)-7-hydroxy-C2-C8-saturated long-chain fatty acyl-[ACP] (rxn53393)
Consumed in:
- O2 + Reduced flavodoxin + a (7S)-7-hydroxy-C2-C8-saturated long-chain fatty acyl-[ACP] <=> H2O + H+ + Oxidized flavodoxin + a (7R,8R)-7,8-dihydroxy-C2-C8-saturated long-chain fatty acyl-[ACP] (rxn53394)